EC 1.1.1.176: 12alpha-hydroxysteroid dehydrogenase (BRENDA)
Synonyms: 12alpha-HSDH, 12alpha-hydroxy steroid dehydrogenase, CDD59475, dehydrogenase, 12alpha-hydroxy steroid, Elen_2515, NAD+-dependent 12alpha-HSDH, NAD-dependent 12alpha-hydroxysteroid dehydrogenase, NADP+-dependent 12alpha-HSDH, NADP-12alpha-hydroxysteroid dehydrogenase, NADP-dependent 12alpha-hydroxysteroid dehydrogenase
MetaCyc pathways: bile acids 12-O-epimerization; bile acids 3-O-epimerization

Ottolina, G.; Riva, S.; Carrea, G.; Danieli, B.; Buckmann, A.F. Enzymatic synthesis of [4R-2H]NAD (P)H and [4S-2H]NAD(P)H and determination of the stereospecificity of 7alpha- and 12alpha hydroxysteroid dehydrogenase (1989), Biochim. Biophys. Acta, 998, 173-178.
Organisms: Clostridium sp.
Cofactors: NADP+; NADPH B-stereospecific

Kinoshita, S.; Kadota, K.; Inoue, T.; Sawada, H.; Taguchi, H. Purification and properties of three kinds of alpha-hydroxysteroid dehydrogenase from Brevibacterium fuscum DC33 (1988), J. Ferment. Technol., 66, 145-152.
Organisms: Brevibacterium fuscum
Substrates and products: cholic acid + NAD(P)+ -> 3alpha,7alpha-dihydroxy-12-oxo-5beta-cholan-24-oic acid + NAD(P)H; deoxycholic acid + NAD(P)+ -> 3alpha-hydroxy-12-oxo-5beta-cholan-24-oic acid + NAD(P)H + H+ (i.e. 3alpha,12alpha-dihydroxy-5beta-cholan-24-oic acid); glycocholic acid + NAD+ -> 3alpha,7alpha-dihydroxy-12-oxo-5beta-cholanoyl glycine + NADH (i.e. 3alpha,7alpha,12alpha-trihydroxy-5beta-cholanoyl glycine); glycodeoxycholic acid + NAD+ -> 3alpha-hydroxy-12-oxo-5beta-cholanoyl glycine + NADH (i.e. 3alpha,12alpha-dihydroxy-5beta-cholanoyl glycine); taurocholic acid + NAD(P)+ -> 3alpha,7alpha-dihydroxy-12-oxo-5beta-cholanoyl taurine + NAD(P)H (i.e. 3alpha,7alpha,12alpha-trihydroxy-5beta-cholanoyl taurine); taurodeoxycholic acid + NAD+ -> 3alpha-hydroxy-12-oxo-5beta-cholanoyl taurine + NADH

Braun, M.; Lunsdorf, H.; Buckmann, A.F. 12 alpha-hydroxysteroid dehydrogenase from Clostridium group P, strain C 48-50. Production, purification and characterization (1991), Eur. J. Biochem., 196, 439-450.
Organisms: Clostridium sp.
Protein: group P, strain 48-50
Substrates and products: 12-oxochenodeoxycholic acid + NADP+ -> (3alpha,5beta,7alpha,12alpha)-3,7,12-trihydroxycholan-24-oic acid + NADPH + H+; cholic acid + NAD(P)+ -> 3alpha,7alpha-dihydroxy-12-oxo-5beta-cholan-24-oic acid + NAD(P)H (hardly accepts N6-modified NADP+ derivative); cholic acid + NAD(P)+ <=> 3alpha,7alpha-dihydroxy-12-oxo-5beta-cholan-24-oic acid + NAD(P)H (hardly accepts N6-modified NADP+ derivative); cholic acid + NAD(P)+ -> 3alpha,7alpha-dihydroxy-12-oxo-5beta-cholan-24-oic acid + NAD(P)H (i.e. 3alpha,7alpha,12alpha-trihydroxy-5beta-cholan-24-oic acid); cholic acid + NAD(P)+ <=> 3alpha,7alpha-dihydroxy-12-oxo-5beta-cholan-24-oic acid + NAD(P)H (i.e. 3alpha,7alpha,12alpha-trihydroxy-5beta-cholan-24-oic acid); deoxycholic acid + NAD(P)+ -> 3alpha-hydroxy-12-oxo-5beta-cholan-24-oic acid + NAD(P)H + H+ (i.e. 3alpha,12alpha-dihydroxy-5beta-cholan-24-oic acid)
Cofactors: NAD+; NADP+; NADPH
Inhibitors (-): Ag+; Cu2+; Hg2+; p-chloromercuribenzoate; pyridoxal 5'-phosphate (protection by NADP+ or NADPH)
KM: 0.0012 mM for 12-oxochenodeoxycholic acid; 0.0085 mM for NADPH; 0.035 mM for NADP+; 0.045 mM for deoxycholic acid; 0.072 mM for cholic acid
Subunits: tetramer (4 * 26000, SDS-PAGE); tetramer (4 * 26000, no disulfide bonds, SDS-PAGE, electron microscopy)
Molecular weight: 26000 Da (4 * 26000, SDS-PAGE); 26000 Da (4 * 26000, no disulfide bonds, SDS-PAGE, electron microscopy); 98000-106000 Da (native PAGE, analytical ultracentrifugation); 102000-108000 Da (native PAGE, analytical ultracentrifugation, FPLC gel filtration)
pH optimum: reduction of 12-oxochenodeoxycholic acid optimal below pH 5.0, not measurable due to insolubility of substrate; 8.5-9.5 (oxidation of cholic acid)
Temperature optimum: optimum above 55°C, not measurable because enzyme is inactivated above 55°C
Thermal stability: 25 °C (half-life: 4 days, increases to 10 days by addition of NADP+); 30 °C (half-life: 2 days, increases to 5 days by addition of NADP+)
Stability: glycerol, 50% v/v, stabilization
Storage: -30°C, 6 months, 50% glycerol, no loss of activity; -30°C, concentrated form, at least 6 months

MacDonald, I.A.; Rochon, Y.P. Affinity chromatography of bile salts 7alpha-, 7beta- and 12alpha-hydroxysteroid dehydrogenases on immobilized Procion Red and Cibacron Blue Sepharose 4B columns (1983), J. Chromatogr., 259, 154-158.
Organisms: Clostridium sp.

MacDonald, I.A.; Jellett, J.F.; Mahony, D.E.; Holdeman, L.V. Bile salt 3alpha- and 12alpha-hydroxysteroid dehydrogenases from Eubacterium lentum and related organisms (1979), Appl. Environ. Microbiol., 37, 992-1000.
Organisms: Eggerthella lenta
Substrates and products: 3alpha,7alpha,12alpha-trihydroxy-5beta-cholanoyl methyl ester + NADP+ <=> 3alpha,7alpha-dihydroxy-12-oxo-5beta-cholanoyl methyl ester + NADPH + H+; allocholate + NAD+ -> 3alpha,7alpha-dihydroxy-12-oxo-5alpha-cholan-24-oic acid + NADH; allodeoxycholate + NAD+ -> 3alpha-hydroxy-12-oxo-5alpha-cholan-24-oic acid + NADH; cholic acid + NAD(P)+ -> 3alpha,7alpha-dihydroxy-12-oxo-5beta-cholan-24-oic acid + NAD(P)H; deoxycholic acid + NAD(P)+ -> 3alpha-hydroxy-12-oxo-5beta-cholan-24-oic acid + NAD(P)H + H+ (i.e. 3alpha,12alpha-dihydroxy-5beta-cholan-24-oic acid); glycocholic acid + NAD+ -> 3alpha,7alpha-dihydroxy-12-oxo-5beta-cholanoyl glycine + NADH (i.e. 3alpha,7alpha,12alpha-trihydroxy-5beta-cholanoyl glycine); glycodeoxycholic acid + NAD+ -> 3alpha-hydroxy-12-oxo-5beta-cholanoyl glycine + NADH (i.e. 3alpha,12alpha-dihydroxy-5beta-cholanoyl glycine); taurocholic acid + NAD(P)+ -> 3alpha,7alpha-dihydroxy-12-oxo-5beta-cholanoyl taurine + NAD(P)H (i.e. 3alpha,7alpha,12alpha-trihydroxy-5beta-cholanoyl taurine)
Cofactors: NAD+
KM: 0.028 mM for 3alpha,12alpha-dihydroxy-5beta-cholanoate; 0.03 mM for 3alpha,7alpha,12alpha-trihydroxy-5beta-cholanoyl methyl ester (3alpha,12alpha-dihydroxy-5beta-cholanoate); 0.059 mM for 3alpha,7alpha,12alpha-trihydroxy-5beta-cholanoate; 0.17 mM for 3alpha,12alpha-dihydroxy-5beta-cholanoyl glycine; 0.25 mM for 3alpha,7alpha,12alpha-trihydroxy-5beta-cholanoyl glycine
Molecular weight: 125000 Da (gel filtration)
pH optimum: 8-10.5 (oxidation of cholic acid)
pH range: 8-10.5
Storage: -20°C, 3 months, 5% loss of activity

Harris, J.N.; Hylemon, P.B. Partial purification and characterization of NADP-dependent 12alpha-hydroxysteroid dehydrogenase from Clostridium leptum (1978), Biochim. Biophys. Acta, 528, 148-157.
Organisms: [Clostridium] leptum
Substrates and products: cholic acid + NAD(P)+ -> 3alpha,7alpha-dihydroxy-12-oxo-5beta-cholan-24-oic acid + NAD(P)H; deoxycholic acid + NAD(P)+ -> 3alpha-hydroxy-12-oxo-5beta-cholan-24-oic acid + NAD(P)H + H+ (i.e. 3alpha,12alpha-dihydroxy-5beta-cholan-24-oic acid); glycocholic acid + NAD+ -> 3alpha,7alpha-dihydroxy-12-oxo-5beta-cholanoyl glycine + NADH (i.e. 3alpha,7alpha,12alpha-trihydroxy-5beta-cholanoyl glycine); glycodeoxycholic acid + NAD+ -> 3alpha-hydroxy-12-oxo-5beta-cholanoyl glycine + NADH (i.e. 3alpha,12alpha-dihydroxy-5beta-cholanoyl glycine); taurocholic acid + NAD(P)+ -> 3alpha,7alpha-dihydroxy-12-oxo-5beta-cholanoyl taurine + NAD(P)H; taurodeoxycholic acid + NAD+ -> 3alpha-hydroxy-12-oxo-5beta-cholanoyl taurine + NADH
Cofactors: NADP+
KM: 0.44 mM for 3alpha,12alpha-dihydroxy-5beta-cholanoyl taurine; 0.57 mM for 3alpha,12alpha-dihydroxy-5beta-cholanoyl glycine; 1.6 mM for 3alpha,12alpha-dihydroxy-5beta-cholanoate; 2.7 mM for 3alpha,7alpha,12alpha-trihydroxy-5beta-cholanoyl glycine; 4 mM for 3alpha,7alpha,12alpha-trihydroxy-5beta-cholanoyl taurine; 7 mM for 3alpha,7alpha,12alpha-trihydroxy-5beta-cholanoate
Molecular weight: 225000 Da (gel filtration)
pH optimum: 8.5-9 (oxidation of cholic acid)
Thermal stability: 4 °C (half-life: 11 days)
Storage: -20°C, 20 days, 50% loss of activity

Mahony, D.E.; Meier, C.E.; MacDonald, I.A.; Holdeman, L.V. Bile salt degradation by nonfermentative clostridia (1977), Appl. Environ. Microbiol., 34, 419-423.
Organisms: Clostridium sp.
Substrates and products: glycodeoxycholic acid + NAD+ -> 3alpha-hydroxy-12-oxo-5beta-cholanoyl glycine + NADH (i.e. 3alpha,12alpha-dihydroxy-5beta-cholanoyl glycine)
Cofactors: NAD+ (10% of NADP+-activity); NADP+

MacDonald, I.A.; Mahony, D.E.; Jellet, J.F.; Meier, C.E. NAD-dependent 3alpha- and 12alpha-hydroxysteroid dehydrogenase activities from Eubacterium lentum ATCC no. 25559 (1977), Biochim. Biophys. Acta, 489, 466-476.
Organisms: Eggerthella lenta
Substrates and products: 7alpha,12alpha-dihydroxy-5beta-cholanoate + NAD+ -> 7alpha-hydroxy-12-oxo-5beta-cholanoate + NADH
Cofactors: NAD+; NADP+ (low activity)
KM: 0.024 mM for NAD+; 0.1 mM for 7alpha,12alpha-dihydroxy-5beta-cholanoate
pH optimum: 8.5-10.5 (oxidation of bile acids)
Thermal stability: 50 °C (30 min, inactivation)
Storage: -20°C, lyophilized, 4 months

MacDonald, I.A.; Meier, E.C.; Mahony, D.E.; Costain, G.A. 3alpha-, 7alpha- and 12alpha-hydroxysteroid dehydrogenase activities from Clostridium perfringens (1976), Biochim. Biophys. Acta, 450, 142-153.
Organisms: Clostridium perfringens
Substrates and products: cholic acid + NAD(P)+ -> 3alpha,7alpha-dihydroxy-12-oxo-5beta-cholan-24-oic acid + NAD(P)H; deoxycholic acid + NAD(P)+ -> 3alpha-hydroxy-12-oxo-5beta-cholan-24-oic acid + NAD(P)H + H+ (i.e. 3alpha,12alpha-dihydroxy-5beta-cholan-24-oic acid); glycocholic acid + NAD+ -> 3alpha,7alpha-dihydroxy-12-oxo-5beta-cholanoyl glycine + NADH (i.e. 3alpha,7alpha,12alpha-trihydroxy-5beta-cholanoyl glycine); taurocholic acid + NAD(P)+ -> 3alpha,7alpha-dihydroxy-12-oxo-5beta-cholanoyl taurine + NAD(P)H (i.e. 3alpha,7alpha,12alpha-trihydroxy-5beta-cholanoyl taurine)
Cofactors: NAD+
KM: 0.8 mM for 3alpha,12alpha-dihydroxy-5beta-cholanoate
pH optimum: 10.5 (oxidation of bile acids)
Thermal stability: 43 °C (slow inactivation); 56 °C (rapid inactivation)

Panichajakul, S.; Tawat, K.; Yoshida, T.; Taguchi, H. Purification and characterization of 12alpha-hydroxysteroid dehydrogenase from Brevibacterium fuscum DC 33 (1993), Microb. Util. Renewable Resour., 8, 119-128.
Organisms: Brevibacterium fuscum
Substrates and products: deoxycholic acid + NAD(P)+ <=> 3alpha-hydroxy-12-oxo-5beta-cholan-24-oic acid + NAD(P)H + H+ (i.e. 3alpha,12alpha-dihydroxy-5beta-cholan-24-oic acid)
Subunits: dimer (1 * 58000 + 1* 64000, SDS-PAGE)
Molecular weight: 58000 Da (1 * 58000 + 1* 64000, SDS-PAGE); 110000 Da (SDS-PAGE, gel filtration)
pH optimum: 5-6 (reduction of dehydrocholic acid); 10.5 (oxidation of deoxycholic acid)

Panichajakul, S.; Tawat, K.; Yoshida, T.; Taguchi, H. Bile acids induction of 12 alpha-hydroxysteroid dehydrogenase in Brevibacterium fuscum (1993), Microb. Util. Renewable Resour., 8, 112-118.
Organisms: Brevibacterium fuscum
Natural substrates and products: 12-ketochenodeoxycholic acid + NADH <=> cholic acid + NAD+
Substrates and products: cholic acid + NAD(P)+ <=> 3alpha,7alpha-dihydroxy-12-oxo-5beta-cholan-24-oic acid + NAD(P)H

Fossati, E.; Polentini, F.; Carrea, G.; Riva, S. Exploitation of the alcohol dehydrogenase-acetone NADP-regeneration system for the enzymatic preparative-scale production of 12-ketochenodeoxycholic acid (2006), Biotechnol. Bioeng., 93, 1216-1220.
Organisms: Clostridium sp.
Substrates and products: cholic acid + NADP+ <=> 12-ketochenodeoxycholic acid + NADPH + H+ (the assay is performed using an NADP+-regenerating system with acetone, NADPH, 2-propanol and alcohol dehydrogenase from Lactobacillus brevis or Thermoanaerobium brockii, overview)
Cofactors: NADP+
Inhibitors (-): acetone (at 25% v/v and above); no substrate inhibition at high concentration of cholic acid
Specific activity: assay method development using an NADP+-regenerating system with acetone, NADPH, 2-propanol and alcohol dehydrogenase from Lactobacillus brevis or Thermoanaerobium brockii, optimization, overview
Source tissue: commercial preparation (enzyme in 50% glycerol-containing solution)
pH optimum: 8
Names used: 12alpha-HSDH; NADP-dependent 12alpha-hydroxysteroid dehydrogenase

Giovannini, P.P.; Grandini, A.; Perrone, D.; Pedrini, P.; Fantin, G.; Fogagnolo, M. 7alpha- and 12alpha-Hydroxysteroid dehydrogenases from Acinetobacter calcoaceticus lwoffii: a new integrated chemo-enzymatic route to ursodeoxycholic acid (2008), Steroids, 73, 1385-1390.
Organisms: Acinetobacter lwoffii
Substrates and products: deoxycholic acid + NAD+ -> 3alpha-hydroxy-12-oxo-5beta-cholan-24-oic acid + NADH + H+
Cofactors: NAD+
Specific activity: 0.027 µmol/min/mg (cell extract); 0.3 µmol/min/mg (purified enzyme)
Storage: 4°C, 0.5 ml TEA-buffer, 3 days
Purification: partially purified by ion-exchange chromatography
Application: degradation (new integrated chemo-enzymatic synthesis of ursodeoxycholic acid starting from sodium cholate by 7alpha- and 12alpha-hydroxysteroid dehydrogenases)
Names used: 12alpha-HSDH

Eggert, T.; Bakonyi, D.; Hummel, W. Enzymatic routes for the synthesis of ursodeoxycholic acid (2014), J. Biotechnol., 191, 11-21.
Organisms: Clostridium perfringens, [Clostridium] leptum, Clostridium sp., Clostridium sp. ATCC 29733, Eggerthella lenta
Protein: group P C 48-50 [Clostridium sp., Clostridium sp. ATCC 29733]; formerly Eubacterium lentum [Eggerthella lenta]
Natural substrates and products: cholate + NAD+ -> 3alpha,7alpha-dihydroxy-12-oxo-5beta-cholanate + NADH + H+ [Clostridium perfringens, Eggerthella lenta]; cholate + NADP+ -> 3alpha,7alpha-dihydroxy-12-oxo-5beta-cholanate + NADPH + H+ [Clostridium sp., [Clostridium] leptum, Clostridium sp. ATCC 29733]; multistep conversion of cholic acid into ursodeoxycholic acid. Enzyme sources are 7alpha-HSDH from Clostridium absonum (crude extract), 12alpha-HSDH from Clostridium group P, 7beta-HSDH from Clostridium absonum [Clostridium sp., Clostridium sp. ATCC 29733]
Substrates and products: cholate + NADP+ -> 3alpha,7alpha-dihydroxy-12-oxo-5beta-cholanate + NADPH + H+ (conversion of CA into 12-oxoursodeoxycholic acid) [Clostridium sp., Clostridium perfringens, Eggerthella lenta, [Clostridium] leptum, Clostridium sp. ATCC 29733]
Cofactors: NAD+ (NAD+-dependent 12alpha-HSDH) [Clostridium perfringens, Eggerthella lenta]; NADP+ (NADP+-dependent 12alpha-HSDH) [Clostridium sp., [Clostridium] leptum]
Variants: development and evaluation of a selected multi-step reaction system for the synthesis of ursodeoxycholic acid, separation of each step by isolation of the intermediates using ultrafiltration membranes, overview [Clostridium perfringens, Eggerthella lenta, [Clostridium] leptum]; development and evaluation of a selected multi-step reaction system for the synthesis of ursodeoxycholic acid. Multistep conversion of cholic acid into ursodeoxycholic acid. Enzyme sources are 7alpha-HSDH from Clostridium absonum (crude extract), 12alpha-HSDH from Clostridium group P, 7beta-HSDH from Clostridium absonum, method, separation of each step by isolation of the intermediates using ultrafiltration membranes, overview [Clostridium sp.]
Application: synthesis (the enzyme is useful in production of ursodeoxycholic acid, a secondary bile acid, which is used as a drug for the treatment of various liver diseases) [Clostridium sp., Clostridium perfringens, Eggerthella lenta, [Clostridium] leptum]
Names used: 12alpha-HSDH [Clostridium sp., Clostridium perfringens, Eggerthella lenta, [Clostridium] leptum]; NAD+-dependent 12alpha-HSDH [Clostridium perfringens, Eggerthella lenta]; NADP+-dependent 12alpha-HSDH [Clostridium sp., [Clostridium] leptum]

Kollerov, V.V.; Lobastova, T.G.; Monti, D.; Deshcherevskaya, N.O.; Ferrandi, E.E.; Fronza, G.; Riva, S.; Donova, M.V. Deoxycholic acid transformations catalyzed by selected filamentous fungi (2016), Steroids, 107, 20-29.
Organisms: Curvularia lunata, Curvularia lunata VKM F-644
Substrates and products: deoxycholate + NADP+ -> 12-oxo-lithocholic acid + NADPH + H+ (3alpha,12alpha-dihydroxy-5beta-cholan-24-oic acid; product: i.e. 3alpha-hydroxy-12-oxo-5beta-cholan-24-oic acid) [Curvularia lunata, Curvularia lunata VKM F-644]; reaction product analysis confirmed by MS and NMR analyses [Curvularia lunata, Curvularia lunata VKM F-644]
Cofactors: NADP+ [Curvularia lunata]
Function: deoxycholic acid transformation by fungal strains, detailed overview. Identification of several strains capable of producing cholic acid, ursocholic acid, 12-oxo-lithocholic acid, and 3-oxo-deoxycholic acid as major products from deoxycholic acid [Curvularia lunata]

Doden, H.; Sallam, L.A.; Devendran, S.; Ly, L.; Doden, G.; Daniel, S.L.; Alves, J.M.P.; Ridlon, J.M. Metabolism of oxo-bile acids and characterization of recombinant 12alpha-hydroxysteroid dehydrogenases from bile acid 7alpha-dehydroxylating human gut bacteria (2018), Appl. Environ. Microbiol., 84, e00235-18 .
Organisms: Peptacetobacter hiranonis, Peptacetobacter hiranonis DSM 13275, [Clostridium] hylemonae, [Clostridium] hylemonae DSM 15053, [Clostridium] scindens, [Clostridium] scindens ATCC 35704
Protein: CLOHIR_01081 (B6FYX7) [Peptacetobacter hiranonis, Peptacetobacter hiranonis DSM 13275]; CLOHYLEM_04236 (C0BWQ2) [[Clostridium] hylemonae, [Clostridium] hylemonae DSM 15053]
Substrates and products: 12-oxochenodeoxycholic acid + NADPH + H+ -> 7-oxodeoxycholic acid + NADP+ (3.65% activity compared to 12-oxolithocholic acid) [Peptacetobacter hiranonis, Peptacetobacter hiranonis DSM 13275]; 12-oxochenodeoxycholic acid + NADPH + H+ -> 7-oxodeoxycholic acid + NADP+ (4.16% activity compared to 12-oxolithocholic acid) [[Clostridium] hylemonae, [Clostridium] hylemonae DSM 15053]; 12-oxochenodeoxycholic acid + NADPH + H+ -> 7-oxodeoxycholic acid + NADP+ (9.55% activity compared to 12-oxolithocholic acid) [[Clostridium] scindens, [Clostridium] scindens ATCC 35704]; 12-oxolithocholic acid + NADPH + H+ -> deoxycholic acid + NADP+ (100% activity) [[Clostridium] scindens, Peptacetobacter hiranonis, [Clostridium] hylemonae, [Clostridium] scindens ATCC 35704, Peptacetobacter hiranonis DSM 13275, [Clostridium] hylemonae DSM 15053]; 3-oxocholic acid + NADPH + H+ <=> cholic acid + NADP+ [[Clostridium] scindens, Peptacetobacter hiranonis, [Clostridium] hylemonae, [Clostridium] scindens ATCC 35704, Peptacetobacter hiranonis DSM 13275, [Clostridium] hylemonae DSM 15053]; 5beta-cholanic acid-3,12-dione + NADPH + H+ -> 3-oxodeoxycholic acid + NADP+ [[Clostridium] scindens, Peptacetobacter hiranonis, [Clostridium] hylemonae, [Clostridium] scindens ATCC 35704, Peptacetobacter hiranonis DSM 13275, [Clostridium] hylemonae DSM 15053]; 5beta-cholanic acid-3,7,12-trione + NADPH + H+ -> cholic acid + deoxycholic acid + 3-oxodeoxycholic acid + NADP+ [[Clostridium] scindens, Peptacetobacter hiranonis, [Clostridium] hylemonae]; 5beta-cholanic acid-3alpha-ol-7,12-dione + NADPH + H+ -> cholic acid + deoxycholic acid + 3-oxodeoxycholic acid + NADP+ [[Clostridium] scindens, Peptacetobacter hiranonis, [Clostridium] hylemonae]; 7-oxocholic acid + NADPH + H+ <=> deoxycholic acid + NADP+ [[Clostridium] scindens, Peptacetobacter hiranonis]; cholic acid + NADP+ <=> 3-oxocholic acid + NADPH + H+ (54.44% activity compared to deoxycholic acid) [[Clostridium] scindens]; cholic acid + NADP+ <=> 3-oxocholic acid + NADPH + H+ (80.51% activity compared to deoxycholic acid) [[Clostridium] hylemonae]; cholic acid + NADP+ <=> 3-oxocholic acid + NADPH + H+ (82.32% activity compared to deoxycholic acid) [Peptacetobacter hiranonis]; deoxycholic acid + NADP+ <=> 7-oxocholic acid + NADPH + H+ (100% activity) [[Clostridium] scindens, Peptacetobacter hiranonis]; deoxycholic acid + NADP+ -> 7-oxocholic acid + NADPH + H+ (100% activity) [[Clostridium] hylemonae]; glycodeoxycholic acid + NADP+ <=> ? + NADPH + H+ (24.17% activity compared to deoxycholic acid) [[Clostridium] hylemonae]; glycodeoxycholic acid + NADP+ <=> ? + NADPH + H+ (25.85% activity compared to deoxycholic acid) [Peptacetobacter hiranonis]; glycodeoxycholic acid + NADP+ <=> ? + NADPH + H+ (6.36% activity compared to deoxycholic acid) [[Clostridium] scindens]; no detection of the formation of 5beta-cholanic acid-3alpha-ol-12-one when cholic acid or its C-3'- or C-7'-oxo derivative is the substrate. No detection of oxidation of the 12alpha-hydroxyl group when deoxycholic acid is the substrate. No activity with 5beta-cholanic acid-12alpha-ol-3-one. No activity with NADH [Peptacetobacter hiranonis, Peptacetobacter hiranonis DSM 13275]; no detection of the formation of 5beta-cholanic acid-3alpha-ol-12-one when cholic acid or its C-3- or C-7-oxo derivative is the substrate. No detection of oxidation of the 12alpha-hydroxyl group when deoxycholic acid is the substrate. No activity with 5beta-cholanic acid-12alpha-ol-3-one and 7-oxocholic acid. No activity with NADH [[Clostridium] hylemonae, [Clostridium] hylemonae DSM 15053]; no detection of the formation of 5beta-cholanic acid-3alpha-ol-12-one when cholic acid or its C-3- or C-7-oxo derivative is the substrate. No detection of oxidation of the 12alpha-hydroxyl group when deoxycholic acid is the substrate. No activity with 5beta-cholanic acid-12alpha-ol-3-one. No activity with NADH [[Clostridium] scindens, [Clostridium] scindens ATCC 35704]; taurodeoxycholic acid + NADP+ <=> ? + NADPH + H+ (40.33% activity compared to deoxycholic acid) [Peptacetobacter hiranonis]
Substrates and products: taurodeoxycholic acid + NADP+ <=> ? + NADPH + H+ (45.08% activity compared to deoxycholic acid) [[Clostridium] hylemonae]; taurodeoxycholic acid + NADP+ <=> ? + NADPH + H+ (6.05% activity compared to deoxycholic acid) [[Clostridium] scindens]
Cofactors: NADPH (dependent on) [[Clostridium] scindens, Peptacetobacter hiranonis, [Clostridium] hylemonae]
KM: 0.01752 mM for 12-oxolithocholic acid (at pH 7.0, temperature not specified in the publication) [[Clostridium] scindens]; 0.0327 mM for 12-oxolithocholic acid (at pH 7.0, temperature not specified in the publication) [[Clostridium] hylemonae]; 0.0341 mM for NADPH (at pH 7.0, temperature not specified in the publication) [[Clostridium] scindens]; 0.03429 mM for 12-oxolithocholic acid (at pH 7.0, temperature not specified in the publication) [Peptacetobacter hiranonis]; 0.04037 mM for NADPH (at pH 7.0, temperature not specified in the publication) [Peptacetobacter hiranonis]; 0.04831 mM for NADPH (at pH 7.0, temperature not specified in the publication) [[Clostridium] hylemonae]; 0.07988 mM for NADP+ (at pH 7.5, temperature not specified in the publication) [[Clostridium] scindens]; 0.11053 mM for NADP+ (at pH 8.0, temperature not specified in the publication) [[Clostridium] hylemonae]; 0.12794 mM for NADP+ (at pH 7.0, temperature not specified in the publication) [Peptacetobacter hiranonis]; 0.1478 mM for deoxycholic acid (at pH 8.0, temperature not specified in the publication) [[Clostridium] hylemonae]; 0.17544 mM for deoxycholic acid (at pH 7.0, temperature not specified in the publication) [Peptacetobacter hiranonis]; 0.17861 mM for deoxycholic acid (at pH 7.5, temperature not specified in the publication) [[Clostridium] scindens]
kcat: 26.71 s-1 for NADPH (at pH 7.0, temperature not specified in the publication) [[Clostridium] scindens]; 31.13 s-1 for 12-oxolithocholic acid (at pH 7.0, temperature not specified in the publication) [[Clostridium] scindens]; 44.52 s-1 for NADPH (at pH 7.0, temperature not specified in the publication) [[Clostridium] hylemonae]; 45.09 s-1 for 12-oxolithocholic acid (at pH 7.0, temperature not specified in the publication) [[Clostridium] hylemonae]; 66.72 s-1 for NADP+ (at pH 8.0, temperature not specified in the publication) [[Clostridium] hylemonae]; 72.09 s-1 for 12-oxolithocholic acid (at pH 7.0, temperature not specified in the publication) [Peptacetobacter hiranonis]; 72.52 s-1 for deoxycholic acid (at pH 8.0, temperature not specified in the publication) [[Clostridium] hylemonae]; 76.24 s-1 for NADPH (at pH 7.0, temperature not specified in the publication) [Peptacetobacter hiranonis]; 90.74 s-1 for NADP+ (at pH 7.5, temperature not specified in the publication) [[Clostridium] scindens]; 90.93 s-1 for deoxycholic acid (at pH 7.5, temperature not specified in the publication) [[Clostridium] scindens]; 129.75 s-1 for NADP+ (at pH 7.0, temperature not specified in the publication) [Peptacetobacter hiranonis]; 130.62 s-1 for deoxycholic acid (at pH 7.0, temperature not specified in the publication) [Peptacetobacter hiranonis]
kcat/KM: 490 mM-1 s-1 for deoxycholic acid (at pH 8.0, temperature not specified in the publication) [[Clostridium] hylemonae]; 510 mM-1 s-1 for deoxycholic acid (at pH 7.5, temperature not specified in the publication) [[Clostridium] scindens]; 600 mM-1 s-1 for NADP+ (at pH 8.0, temperature not specified in the publication) [[Clostridium] hylemonae]; 740 mM-1 s-1 for deoxycholic acid (at pH 7.0, temperature not specified in the publication) [Peptacetobacter hiranonis]; 790 mM-1 s-1 for NADPH (at pH 7.0, temperature not specified in the publication) [[Clostridium] scindens]; 920 mM-1 s-1 for NADPH (at pH 7.0, temperature not specified in the publication) [[Clostridium] hylemonae]; 1010 mM-1 s-1 for NADP+ (at pH 7.0, temperature not specified in the publication) [Peptacetobacter hiranonis]; 1140 mM-1 s-1 for NADP+ (at pH 7.5, temperature not specified in the publication) [[Clostridium] scindens]; 1380 mM-1 s-1 for 12-oxolithocholic acid (at pH 7.0, temperature not specified in the publication) [[Clostridium] hylemonae]; 1770 mM-1 s-1 for 12-oxolithocholic acid (at pH 7.0, temperature not specified in the publication) [[Clostridium] scindens]; 1890 mM-1 s-1 for NADPH (at pH 7.0, temperature not specified in the publication) [Peptacetobacter hiranonis]; 2100 mM-1 s-1 for 12-oxolithocholic acid (at pH 7.0, temperature not specified in the publication) [Peptacetobacter hiranonis]
Subunits: x * 28000, SDS-PAGE [[Clostridium] hylemonae]; x * 27300, SDS-PAGE [[Clostridium] scindens]; x * 28500, SDS-PAGE [Peptacetobacter hiranonis]; x * 27960, calculated from amino acid sequence [[Clostridium] hylemonae]; x * 28240, calculated from amino acid sequence [[Clostridium] scindens]; x * 28490, calculated from amino acid sequence [Peptacetobacter hiranonis]
pH optimum: 6.5-7 (reductive reaction) [Peptacetobacter hiranonis]; 7 (oxidative reaction) [Peptacetobacter hiranonis]; 7 (reductive reaction) [[Clostridium] scindens, [Clostridium] hylemonae]; 7.5 (oxidative reaction) [[Clostridium] scindens]; 8 (oxidative reaction) [[Clostridium] hylemonae]
Cloning: expressed in Escherichia coli BL21-CodonPlus(DE3)-RIPL cells [[Clostridium] scindens, Peptacetobacter hiranonis, [Clostridium] hylemonae]
Purification: Strep-Tactin resin column chromatography [[Clostridium] scindens, Peptacetobacter hiranonis, [Clostridium] hylemonae]
Names used: 12alpha-HSDH [[Clostridium] scindens, Peptacetobacter hiranonis, [Clostridium] hylemonae]

Mythen, S.; Devendran, S.; Méndez-García, C.; Cann, I.; Ridlon, J. Targeted synthesis and characterization of a gene cluster encoding NAD(P)H-dependent 3alpha-, 3beta-, and 12alpha-hydroxysteroid dehydrogenases from Eggerthella CAG 298, a gut metagenomic sequence (2018), Appl. Environ. Microbiol., 84, e02475-17 .
Organisms: Eggerthella sp. CAG:298
Protein: R7AM69
Substrates and products: 12-oxo-cholic acid + NAD(P)H + H+ <=> cholic acid + NAD(P)+ (4.1% of the activity compared to the substrate 12-oxo-deoxycholic acid); 12-oxo-deoxycholic acid + NAD(P)H + H+ <=> deoxycholic acid + NAD(P)+; cholic acid + NAD(P)+ <=> 12-oxocholic acid + NAD(P)H + H+ (55.7% of the activity compared to the substrate 12-oxo-deoxycholic acid); deoxycholic acid + NAD(P)+ <=> 12-oxo-deoxycholic acid + NAD(P)H + H+ (51.9% of the activity compared to the substrate 12-oxo-deoxycholic acid); glycocholic acid + NAD(P)+ <=> ? + NAD(P)H + H+ (60.3% of the activity compared to the substrate 12-oxo-deoxycholic acid); glycodeoxycholic acid + NAD(P)+ <=> ? + NAD(P)H + H+ (55.9% of the activity compared to the substrate 12-oxo-deoxycholic acid); taurocholic acid + NAD(P)+ <=> 2-[(3alpha,7alpha-dihydroxy-12,24-dioxo-5beta-cholan-24-yl)amino]ethane-1-sulfonic acid + NAD(P)H + H+ (53.8% of the activity compared to the substrate 12-oxo-deoxycholic acid); taurodeoxychloic acid + NAD(P)+ <=> ? + NAD(P)H + H+ (58.9% of the activity compared to the substrate 12-oxo-deoxycholic acid)
Cofactors: NADP+; NADPH
KM: 0.0114 mM for 12-oxo-deoxycholic acid (coenzyme: NADPH, pH 7.0, temperature not specified in the publication); 0.1397 mM for deoxycholic acid (coenzyme: NADP+, pH 7.0, temperature not specified in the publication)
kcat: 6.63 s-1 for 12-oxo-deoxycholic acid (coenzyme: NADPH, pH 7.0, temperature not specified in the publication); 10 s-1 for deoxycholic acid (coenzyme: NADP+, pH 7.0, temperature not specified in the publication)
kcat/KM: 71.6 mM-1 s-1 for deoxycholic acid (coenzyme: NADP+, pH 7.0, temperature not specified in the publication); 581.6 mM-1 s-1 for 12-oxo-deoxycholic acid (coenzyme: NADPH, pH 7.0, temperature not specified in the publication)
Function: physiological function (enzyme in an iso-bile acid pathway)
Subunits: x * 26355, calculation from sequence
Molecular weight: 26355 Da (calculation from sequence)
pH optimum: 7 (oxidative reaction and reductive reaction)
Cloning: heterologous expression in Escherichia coli
Names used: 12alpha-HSDH; CDD59475

Harris, S.C.; Devendran, S.; Mendez-Garcia, C.; Mythen, S.M.; Wright, C.L.; Fields, C.J.; Hernandez, A.G.; Cann, I.; Hylemon, P.B.; Ridlon, J.M. Bile acid oxidation by Eggerthella lenta strains C592 and DSM 2243T (2018), Gut Microbes, 9, 523-539 .
Organisms: Eggerthella lenta, Eggerthella lenta C592, Eggerthella lenta DSM 2243T
Natural substrates and products: 12-oxolithocholic acid + NADH + H+ <=> deoxycholic acid + NAD+ [Eggerthella lenta, Eggerthella lenta C592, Eggerthella lenta DSM 2243T]; 12-oxolithocholic acid + NADPH + H+ <=> deoxycholic acid + NADP+ [Eggerthella lenta]
Substrates and products: 12-oxolithocholic acid + NADH + H+ -> deoxycholic acid + NAD+ (19.6% activity compared to deoxycholic acid) [Eggerthella lenta, Eggerthella lenta C592, Eggerthella lenta DSM 2243T]; cholic acid + NAD+ <=> 3-oxocholic acid + NADH + H+ (98.5% activity compared to deoxycholic acid) [Eggerthella lenta, Eggerthella lenta C592, Eggerthella lenta DSM 2243T]; deoxycholic acid + NAD+ <=> 12-oxolithocholic acid + NADH + H+ (100% activity) [Eggerthella lenta]; deoxycholic acid + NADP+ <=> 12-oxolithocholic acid + NADH + H+ (3.14% activity compared to NAD+) [Eggerthella lenta]; glycocholic acid + NAD+ <=> 3alpha,7alpha-dihydroxy-12-oxo-5beta-cholanoyl glycine + NADH (81.08% activity compared to deoxycholic acid) [Eggerthella lenta, Eggerthella lenta C592, Eggerthella lenta DSM 2243T]; glycodeoxycholic acid + NAD+ <=> ? + NADH + H+ (97.8% activity compared to deoxycholic acid) [Eggerthella lenta]; no activity with chenodeoxycholic acid, glycochenodeoxycholic acid, taurochenodeoxycholic acid, 12-oxochenodeoxycholic acid, 3-oxodeoxycholic acid, and 3-oxocholic acid [Eggerthella lenta, Eggerthella lenta C592, Eggerthella lenta DSM 2243T]; taurocholic acid + NAD+ <=> ? + NADH + H+ (98.95% activity compared to deoxycholic acid) [Eggerthella lenta]; taurodeoxycholic acid + NAD+ <=> ? + NADH + H+ (90.84% activity compared to deoxycholic acid) [Eggerthella lenta]
Cofactors: NAD+ (preferred cofactor) [Eggerthella lenta]; NADP+ [Eggerthella lenta]
Inhibitors (-): H2 (H2 strongly inhibits bile acid oxidation by the enzyme) [Eggerthella lenta]
KM: 0.09678 mM for deoxycholic acid (with NAD+ as cosubstrate, pH and temperature not specified in the publication) [Eggerthella lenta]; 0.19162 mM for 12-oxolithocholic acid (with NADH as cosubstrate, pH and temperature not specified in the publication) [Eggerthella lenta]
kcat: 2.03 s-1 for 12-oxolithocholic acid (with NADH as cosubstrate, pH and temperature not specified in the publication) [Eggerthella lenta]; 28.085 s-1 for deoxycholic acid (with NAD+ as cosubstrate, pH and temperature not specified in the publication) [Eggerthella lenta]
kcat/KM: 10.59 mM-1 s-1 for 12-oxolithocholic acid (with NADH as cosubstrate, pH and temperature not specified in the publication) [Eggerthella lenta]; 290.19 mM-1 s-1 for deoxycholic acid (with NAD+ as cosubstrate, pH and temperature not specified in the publication) [Eggerthella lenta]
Subunits: x * 27500, SDS-PAGE [Eggerthella lenta]; x * 27078, calculated from amino acid sequence [Eggerthella lenta]
pH optimum: 7-7.5 (pH optimum in the reductive direction with NAD+ as cofactor) [Eggerthella lenta]; 9 (pH optimum in the oxidative direction with NAD+ as cofactor) [Eggerthella lenta]
Purification: Talon metal affinity column chromatography [Eggerthella lenta]
Names used: 12alpha-HSDH [Eggerthella lenta]; Elen_2515 [Eggerthella lenta]